# BID:BCL-2 complex
Organism: Mus musculus
Complex Portal accession: CPX-2024
Also called: BID:BCL-2; BID:BCL2; BCL-2:BID
Assembly: Heterodimer

BH3 domain-containing BID interacts with BCL-2. BCL-2 inhibits BID-induced cytochrome c leakage from mitochondria without ameliorating BID processing or tBID translocation to mitochondria.

Gene Ontology: negative regulation of apoptotic process (GO:0043066); BID-BCL-2 complex (GO:0097139)

Components:
Bcl2 (Apoptosis regulator Bcl-2, UniProt P10417), 1 copy
Bid (BH3-interacting domain death agonist, UniProt P70444), 1 copy

Evidence: biological system reconstruction evidence based on orthology evidence used in manual assertion (ECO:0005544)
References: PMID 14634621